Sublytic C5b-9 promotes tumor growth and survival by activating several signaling pathways
Role of C5b-9 and RGC-32 in Cancer. Sonia I. Vlaicu, et al. Front Immunol. 2019;10:1054. PMC6530392, F1

Sublytic C5b-9 promotes tumor growth and survival by activating several signaling pathways. The assembly of C5b-9 complexes in the cellular membrane activates the heterotrimeric G proteins of the Gi subtype (). The β-γ complex is thought to activate several intracellular signaling cascades, including: a) phosphatidylinositol 3 kinase (PI3K)-Akt signaling pathway. Activated Akt phosphorylates and inactivates the pro-apoptotic factors Bad and Bim, resulting in the release of the pro-survival factors Bcl-2 and Bcl-xL, which migrate into the mitochondrial matrix and inhibit the release of cytochrome C (cyto C), thus inhibiting apoptosis. Akt also phosphorylates the transcription factor FOXO1, promoting its nuclear exclusion and inhibiting FOXO1-mediated transcription of pro-apoptotic factors (, ); b) Ras-Raf-MEK1-ERK1 signaling pathway, resulting in the activation of transcription factors associated with cell proliferation (AP-1 and Elk1); c) JAK1-STAT3 signaling pathway, leading to the formation of STAT3 homodimers and their nuclear translocation (, –). Another recently described mechanism which may account for the activation of genes associated with cell proliferation is the activation of the non-canonical NF-κB signaling pathway by the endosomal C5b-9 complexes, involving the NF-κB-inducing kinase (NIK) (). An important consequence of C5b-9 assembly is the increased concentration of cytosolic calcium ions (Ca2+), either through direct entry of extracellular Ca2+ or by endoplasmic reticulum release triggered by intracellular second messengers () (not shown).

Possible Homo sapiens genes, matched automatically to the figure's text: JAK1, AKT1, STAT3, BAD, ELK1, FOXO1, PDK1, BAX, GAL
Possible Mus musculus genes, matched automatically to the figure's text: ras, Jak1, Akt1, Stat3, Bad, Foxo1, Pdk1, Bax, Gal
